# dacomitinib
Type: synthetic organic, approved drug

Targets:
- epidermal growth factor receptor [EGFR] (inhibitor, inhibition, selective; pIC50 8.2; human; PMID 22621397)
- erb-b2 receptor tyrosine kinase 2 [ERBB2] (inhibitor, inhibition; pIC50 7.3; human; PMID 22621397)
- erb-b2 receptor tyrosine kinase 4 [ERBB4] (inhibitor, inhibition; pIC50 7.1; human; PMID 22621397)